Reaction: Diacylglycerol(plasmodium,C18:2,C16:0) [side 1] = Diacylglycerol(plasmodium,C18:2,C16:0) [side 2]
Mass and charge balanced. Transport between compartments.

The same reaction in each source database:
- BiGG: Diacylglycerol(plasmodium,C18:2,C16:0) [Golgi] = Diacylglycerol(plasmodium,C18:2,C16:0) [cytosol]

Names: Dagpf182160tg

Source identifiers: BiGG dag_pf_18_2_16_0tg
MetaNetX MNXR163316
